BTF3 (basic transcription factor 3)
Homo sapiens, OmniPath curated transcription factor targets

Targets, with the resources that list them (9):
- ABL2 (ABL proto-oncogene 2, non-receptor tyrosine kinase): TRRUST; PMID 17312387
- ATM (ATM serine/threonine kinase): TRRUST; PMID 17312387
- EPHB2 (EPH receptor B2): TRRUST; PMID 17312387
- HPSE2 (heparanase 2 (inactive)): TRRUST; PMID 17312387
- IRAG1 (inositol 1,4,5-triphosphate receptor associated 1): TRRUST; PMID 17312387
- MADCAM1 (mucosal vascular addressin cell adhesion molecule 1): TRRUST; PMID 17312387
- NFKB1 (nuclear factor kappa B subunit 1): TRRUST; PMID 17312387
- RRAS2 (RAS related 2): TRRUST; PMID 17312387
- SSPN (sarcospan): TRRUST; PMID 17312387
